Reaction: L-proline [side 1] + Na(+) [side 1] + L-glutamine [side 2] = L-proline [side 2] + Na(+) [side 2] + L-glutamine [side 1]
Mass and charge balanced. Transport between compartments.
Compounds:
- L-proline (MNXM114; chebi:60039), C5H9NO2, charge 0, SMILES O=C([O-])[C@@H]1CCC[NH2+]1
- Na(+) (MNXM27; chebi:29101), Na, charge 1, SMILES [Na+]
- L-glutamine (MNXM37; chebi:58359), C5H10N2O3, charge 0, SMILES NC(=O)CC[C@H]([NH3+])C(=O)[O-]

The same reaction in each source database:
- BiGG: Sodium [cytosol] + L-Proline [cytosol] + L-Glutamine [extracellular] = L-Glutamine [cytosol] + Sodium [extracellular] + L-Proline [extracellular]
- VMH: Sodium [extracellular] + L-glutamine [cytosol] + L-proline [extracellular] => Sodium [cytosol] + L-glutamine [extracellular] + L-proline [cytosol]

Names: Y+LAT2 Utilized transport

Source identifiers: BiGG r1824, VMH r1824
MetaNetX MNXR105746
